A KEGG ortholog group

[Pathways]
  Intestinal immune network for IgA production (map04672)
  Primary immunodeficiency (map05340)

[Diseases]
  Immunodeficiency with hyper-IgM (H00086)

[Functional classification]
  Enzymes > 3. Hydrolases > 3.5  Acting on carbon-nitrogen bonds, other than peptide bonds > 3.5.4  In cyclic amidines > 3.5.4.38  single-stranded DNA cytosine deaminase

The ortholog described above: activation-induced cytidine deaminase
KEGG ortholog K10989
Symbol: AICDA, AID
EC: 3.5.4.38

[Genes in model organisms]
  Homo sapiens (human): AICDA
  Mus musculus (house mouse): Aicda
  Rattus norvegicus (rat): Aicda
  Danio rerio (zebrafish): aicda

[Cross-references]
  GO: 0004126

[References]
  Muto T et al. Isolation, tissue distribution, and chromosomal localization of the human activation-induced cytidine deaminase (AID) gene. Genomics 68:85-8 (2000) doi:10.1006/geno.2000.6268
